Regulon: LexA regulon
Species: Sphingomonas wittichii RW1
Database: RegPrecise 3
Biological process: SOS response
Effector: DNA damage
Regulator family: LexA
Regulator locus tag: Swit_3216
Regulog: LexA - Sphingomonadales
Regulator type: Transcription factor
Regulation mode: repressor
Size: 12 genes in 9 operons
Method: comparative genomics reconstruction; positions are relative to the first gene's start codon

Regulated operons:
- yoaA. Site: GTTCCCCAATCGTTC at -39 (score 5.3). Genes: yoaA (Swit_3565): DinG family ATP-dependent helicase YoaA.
- imuA-imuB-dnaE2. Site: GAACAAAAATAGAAC at -15 (score 0.9). Genes: imuA (Swit_1121): Predicted RecA/RadA recombinase; imuB (Swit_1120): DNA polymerase-like protein PA0670; dnaE2 (Swit_1119): DNA polymerase III alpha chain.
- lexA. Site: GTTGCCTAAATGTTC at -44 (score 4.9). Genes: lexA (Swit_3216): SOS-response repressor and protease LexA (EC 3.4.21.88).
- PF06319. Site: GTTCCCGCAATGTTC at -9 (score 4.8). Genes: PF06319 (Swit_2823): Conserved hypothetical protein.
- PF04055. Site: GTTCATGATATGTTC at -20 (score 4.6). Genes: PF04055 (Swit_4095): Radical SAM domain protein.
- radA-cvpA. Site: GTTCTTGGTTCGTTC at -28 (score 4.2). Genes: radA (Swit_4092): DNA repair protein RadA; cvpA (Swit_4093): Colicin V production protein.
- rmuC. Site: GTTCCCATTCTGTTC at -28 (score 4.7). Genes: rmuC (Swit_0232): DNA recombination protein RmuC.
- uvrA. Site: GAACAAATCTGGAAC at -25 (score 0.8). Genes: uvrA (Swit_3107): Excinuclease ABC subunit A.
- recA. Site: GTTCTCCCCTTGTTC at -89 (score 5). Genes: recA (Swit_0512): Recombinase A.
